EHBP1-AS1 (Homo sapiens): relations recorded in Comparative Toxicogenomics Database

EHBP1-AS1 is affected by gold molecular entity [PMID 34973136].